3 reactions in ModelSEED biochemistry, ordered through shared intermediates.

1. Succinyl-CoA + Oxalate <=> Succinate + Oxalyl-CoA
  Succinyl-CoA:oxalate CoA-transferase, rxn01136; EC 2.8.3.2
2. H+ + Oxalyl-CoA <=> CO2 + Formyl-CoA
  oxalyl-CoA carboxy-lyase (formyl-CoA-forming), rxn01395; EC 4.1.1.8
3. Oxalate + Formyl-CoA <=> Formate + Oxalyl-CoA
  formyl-CoA:oxalate CoA-transferase, rxn05044; EC 2.8.3.16

The MetaCyc pathway above is oxalate degradation II.
Classes: Oxalate Degradation; Carboxylate Degradation; Degradation/Utilization/Assimilation